MNXR197163: RXN-9199.c

Reaction: 4-(1-methyl-5-hydroxy-2-pyrrolidinyl)-3-oxobutanoate methyl ester (MNXM10155) = 2-carbomethoxy-3-tropinone (MNXM1372616) + H2O (WATER)
Mass and charge balanced.
Compounds:
- 4-(1-methyl-5-hydroxy-2-pyrrolidinyl)-3-oxobutanoate methyl ester (MNXM10155; metacycM:CPD-9774), C10H18NO4, charge 1, SMILES COC(=O)CC(=O)CC1CCC(O)[NH+]1C
- 2-carbomethoxy-3-tropinone (MNXM1372616; seedM:cpd25834), C10H16NO3, charge 1, SMILES COC(=O)C1=C(O)C[C@@H]2CC[C@H]1[NH+]2C
- H2O (WATER; mnx:WATER), H2O, charge 0, SMILES [H]O[H]

The same reaction in each source database:
- ModelSEED rxn25439 (RXN-9199.c): 4-(1-methyl-5-hydroxy-2-pyrrolidinyl)-3-oxobutanoate methyl ester = H2O + 2-carbomethoxy-3-tropinone
